SEP-328 (cpd47665) in ModelSEED biochemistry

formula C12H17N5O6, charge 0, mass 327.296; SMILES OC[C@H](O)[C@H]1O[C@H](Nc2ncnc3[nH]cnc23)[C@@H](O)[C@@H](O)[C@@H]1O; InChIKey QEQUVSQCBHBKRN-MKDMGUKKSA-N

Synonyms: 6-N-(L-glycero-beta-D-manno-heptosyl)-adenine

MetaCyc CPD-25570

Formed in:
- H2O + SEP-540 <=> ribose-5-phosphate + SEP-328 (rxn59734)
Consumed in:
- NADP + SEP-328 <=> NADPH + H+ + 6-N-(4'-dehydro-L-glycero-beta-D-manno-heptosyl)-adenine (rxn60500)